Reaction: H+ + NADPH + O2 + Calcitriol <-> H2O + NADP+ + Trihydroxyvitamin D3 (SABIO-RK)

Homo sapiens: vitamin D3 24-hydroxylase (EC 1.14.15.16), CYP24A1 (Q07973). Source: Metabolism of A-ring diastereomers of 1alpha,25-dihydroxyvitamin D3 by CYP24A1 (PMID 15358094).
  O2 + Calcitriol + H+ + NADPH => H2O + NADP+ + Trihydroxyvitamin D3; rate law Michaelis-Menten; recombinant; pH 7.4; concentration(NADPH) 0.001 M, Km(Calcitriol) 6e-08 ± 2e-08 M, concentration(unknown compound) 1e-08 to 3e-08 M, concentration(Calcitriol) 0 to 1e-06 M, Vmax 0.01217 ± 0.003667 mol s^-1 mol^-1